L-isoleucine biosynthesis IV

Source: MetaCyc pathway diagram

Identifier: PWY-5104

Processes:
1. propanoate + coenzyme A + ATP => AMP + propanoyl-CoA + diphosphate
   catalysed by: Acs; AcsA; PrpE; PrpE (needs or is activated by Mg2+) (inhibited by adenosine 5'-propyl phosphate)
2. 2 a reduced ferredoxin [iron-sulfur] cluster + propanoyl-CoA + H+ + CO2 => coenzyme A + 2 an oxidized ferredoxin [iron-sulfur] cluster + 2-oxobutanoate
   catalysed by: OFOR (2-oxoacid:ferredoxin oxidoreductase β subunit, 2-oxoacid:ferredoxin oxidoreductase α subunit); α-ketobutyrate synthase (α-ketobutyrate synthase β subunit, α-ketobutyrate synthase α subunit)
3. H+ + pyruvate + 2-oxobutanoate => CO2 + (S)-2-aceto-2-hydroxybutanoate
   catalysed by: AHAS (IlvG, IlvM) (needs or is activated by thiamine diphosphate, FAD) (inhibited by val, leu); AHASI (IlvN, IlvB) (needs or is activated by thiamine diphosphate, FAD, Mg2+) (inhibited by val); acetohydroxy-acid synthase (IlvN, IlvB); AHAS (IlvH, IlvB); acetolactate synthase / acetohydroxybutanoate synthase (IlvH, IlvI) (needs or is activated by thiamine diphosphate, FAD, Mg2+) (inhibited by leu, val)
4. H+ + (S)-2-aceto-2-hydroxybutanoate + NAD(P)H => NAD(P)+ + (R)-2,3-dihydroxy-3-methylpentanoate
   catalysed by: IlvC
5. (R)-2,3-dihydroxy-3-methylpentanoate => (S)-3-methyl-2-oxopentanoate + H2O
   catalysed by: IlvD (needs or is activated by Fe2+, Mg2+, Ni2+, Co2+, an iron-sulfur cluster, Mn2+) (inhibited by Cu2+, hydrogen cyanide, O2); dihydroxy-acid dehydratase; IlvD; IlvD (needs or is activated by a [4Fe-4S] iron-sulfur cluster) (inhibited by p-chloromercuribenzoate, NaF)
6. (S)-3-methyl-2-oxopentanoate + glu <=> 2-oxoglutarate + ile
   catalysed by: IlvE; branched-chain amino acid aminotransferase
